Receptor: ITGAV
Organism: Gallus gallus
Protein name: Integrin alpha-V

Ligands in cell-cell communication lists:
ADAM23: listed by ConnectomeDB2025; inferred from the human pair; PMID 10749942, 19549921
ADAM9: listed by ConnectomeDB2025; inferred from the human pair; PMID 11162558, 15361064
AGRN (Agrin): listed by ConnectomeDB2025; PMID 9367446
ANGPT2: listed by ConnectomeDB2025; inferred from the human pair; PMID 16424009
ANGPTL3: listed by ConnectomeDB2025; inferred from the human pair; PMID 11877390
BF2: listed by ConnectomeDB2025; inferred from the human pair; PMID 9813179
CCN3 (CCN family member 3): listed by ConnectomeDB2025; inferred from the human pair; PMID 12695522
CD40LG (CD40 ligand): listed by ConnectomeDB2025; inferred from the human pair; PMID 31331973, 33571526
COL18A1: listed by ConnectomeDB2025; inferred from the human pair; PMID 11158588, 12682293
COL1A1 (Collagen alpha-1(I) chain): listed by ConnectomeDB2025; inferred from the human pair; PMID 1693626
COL4A3: listed by ConnectomeDB2025; inferred from the human pair; PMID 12842087, 14610079
COMP: listed by ConnectomeDB2025; inferred from the human pair; PMID 20033473
CX3CL1: listed by ConnectomeDB2025; inferred from the human pair; PMID 23125415, 24789099
CXCL12: listed by ConnectomeDB2025; inferred from the human pair; PMID 29301984
CYR61: listed by ConnectomeDB2025; inferred from the human pair; PMID 11287419, 9446626
EDIL3: listed by ConnectomeDB2025; inferred from the human pair; PMID 10196194, 28846069
EGFL7: listed by ConnectomeDB2025; inferred from the human pair; PMID 29483510
FBLN2: listed by ConnectomeDB2025; inferred from the human pair; PMID 7543056
FBN1: listed by ConnectomeDB2025; inferred from the human pair; PMID 12807887, 17158881, 20686071
FCER2: listed by ConnectomeDB2025; inferred from the human pair; PMID 22560905
FGA (Fibrinogen alpha chain): listed by ConnectomeDB2025; inferred from the human pair; PMID 15031111
FGB (Fibrinogen beta chain (Fragment)): listed by ConnectomeDB2025; inferred from the human pair; PMID 15031111
FGF1 (Fibroblast growth factor 1): listed by ConnectomeDB2025; inferred from the human pair; PMID 18441324
FGF2 (Fibroblast growth factor 2): listed by ConnectomeDB2025; inferred from the human pair; PMID 28302677
FGG: listed by ConnectomeDB2025; inferred from the human pair; PMID 15031111
FN1 (Fibronectin): listed by ConnectomeDB2025; inferred from the human pair; PMID 15031111, 1693626, 18599809, 33141174
FNDC5: listed by ConnectomeDB2025; inferred from the human pair; PMID 30550785
HMGB1 (High mobility group protein B1): listed by ConnectomeDB2025; inferred from the human pair; PMID 20826760
IBSP (Integrin-binding sialoprotein): listed by ConnectomeDB2025; inferred from the human pair; PMID 21642437
IGF1 (Insulin-like growth factor 1): listed by ConnectomeDB2025; inferred from the human pair; PMID 19578119
IGF2 (Insulin-like growth factor 2): listed by ConnectomeDB2025; inferred from the human pair; PMID 28873464
IL1B: listed by ConnectomeDB2025; inferred from the human pair; PMID 29030430
L1CAM: listed by ConnectomeDB2025; inferred from the human pair; PMID 10871287, 9396761
LAMA4: listed by ConnectomeDB2025; inferred from the human pair; PMID 12454288
MFGE8: listed by ConnectomeDB2025; inferred from the human pair; PMID 17620600, 24441829
NID1: listed by ConnectomeDB2025; inferred from the human pair; PMID 7797588, 9686320
NRG1 (Pro-neuregulin-1, membrane-bound isoform): listed by ConnectomeDB2025; inferred from the human pair; PMID 20682778
PECAM1: listed by ConnectomeDB2025; inferred from the human pair; PMID 7542249
PLA2G2A: listed by ConnectomeDB2025; inferred from the human pair; PMID 18635536, 25398877
POSTN: listed by ConnectomeDB2025; inferred from the human pair; PMID 12235007, 27905395
PTN (Pleiotrophin): listed by ConnectomeDB2025; inferred from the human pair; PMID 19141530
SPP1 (Osteopontin): listed by ConnectomeDB2025; inferred from the human pair; PMID 10835423, 16005200, 7592829
TGFB1 (Transforming growth factor beta-1 proprotein): listed by ConnectomeDB2025; inferred from the human pair; PMID 11970960, 25383667, 27033701, 28117447, 31955848
TGFB3 (Transforming growth factor beta-3 proprotein): listed by ConnectomeDB2025; inferred from the human pair; PMID 11821050, 25383667
THBS1: listed by ConnectomeDB2025; inferred from the human pair; PMID 2478219, 39304722
THY1 (Thy-1 membrane glycoprotein): listed by ConnectomeDB2025; inferred from the human pair; PMID 18346467, 29212879, 31672942
TNC (Tenascin): listed by ConnectomeDB2025; inferred from the human pair; PMID 7693733, 9219848, 9314546
VTN: listed by ConnectomeDB2025; inferred from the human pair; PMID 11156415, 1532572, 1693626, 1694173, 18599809, 23154389, 33526813
VWF: listed by ConnectomeDB2025; inferred from the human pair; PMID 18927433